AOX2P (Homo sapiens): relations recorded in Comparative Toxicogenomics Database

AOX2P is affected by (+)-catechin [PMID 24763279]; aflatoxin B1 [PMID 27153756]; benzo[a]pyrene [PMID 27901495]; paracetamol [PMID 29067470].